Pathway figure: Mitigation of doxorubicin-induced cardiotoxicity with an H2O2-Activated, H2S-Donating hybrid prodrug
Paper: Mitigation of doxorubicin-induced cardiotoxicity with an H2O2-Activated, H2S-Donating hybrid prodrug. Qiwei Hu, et al. Redox Biol. 2022 Jul;53:102338. PMC9126844, F2

Caption: Prodrug structures and H2O2-dependent release pathway, (A) Prodrugs assessed in this study. (B) Proposed mechanism for the simultaneous release of H2S and DOX from c1 in response to H2O2. CA = carbonic anhydrase.
